Caption: Pathways for metabolism of n-6 (left) and n-3 (right) PUFAs in humans. The pathway depicts the synthesis of 20 and 22 carbon PUFAs from the essential, dietary PUFAs, α-linolenic acid (n-3) and linoleic acid (n-6). The PUFAs derived from borage oil (linoleic and gamma-linolenic acids, both n-6) and echium (α-linolenic, n-3; stearidonic, n-3; linoleic and gamma-linolenic acids, both n-6) would be expected to enter the pathways at the indicated points.
Paper: Impact of botanical oils on polyunsaturated fatty acid metabolism and leukotriene generation in mild asthmatics. Jonathan P Arm, et al. Lipids Health Dis. 2013;12:141-141. PMC3851449, F1
Pathway figure: Pathways for metabolism of n-6 (left) and n-3 (right) PUFAs in humans
